H1FX: innate immunity interactions
Curated in InnateDB. Organism: Homo sapiens.

- BMI1 physically associates with H1FX (physical association). coimmunoprecipitation, epithelial cell, prostate gland, PMID 24457600
- RNF2 (RING1B) physically associates with H1FX (physical association). anti bait coimmunoprecipitation, epithelial cell, prostate gland, PMID 24457600